Reaction catalysed:
- 4-O-phospho-D-threonate + NAD(+) = dihydroxyacetone phosphate + CO2 + NADH
Rhea reactions: 4-O-phospho-D-threonate + NAD(+) = dihydroxyacetone phosphate + CO2 + NADH (RHEA:52396)
Cofactors recorded on its proteins: a divalent metal cation (19)

Swiss-Prot proteins (19 in 19 organisms):
- Bordetella bronchiseptica (strain ATCC BAA-588 / NCTC 13252 / RB50) (Alcaligenes bronchisepticus): pdxA2 (A0A0H3LQK8)
- Bradyrhizobium diazoefficiens (strain JCM 10833 / BCRC 13528 / IAM 13628 / NBRC 14792 / USDA 110): pdxA2 (Q89NF3)
- Clostridium botulinum (strain 657 / Type Ba4): pdxA (C3KYY3)
- Clostridium botulinum (strain ATCC 19397 / Type A): pdxA (A7FVM3)
- Clostridium botulinum (strain Hall / ATCC 3502 / NCTC 13319 / Type A): CBO2208 (A5I3X9)
- Clostridium botulinum (strain Kyoto / Type A2): pdxA (C1FQK1)
- Clostridium botulinum (strain Langeland / NCTC 10281 / Type F): pdxA (A7GFE5)
- Clostridium botulinum (strain Loch Maree / Type A3): pdxA (B1KVV5)
- Clostridium botulinum (strain Okra / Type B1): pdxA (B1IGV8)
- Cupriavidus necator (strain ATCC 17699 / DSM 428 / KCTC 22496 / NCIMB 10442 / H16 / Stanier 337) (Ralstonia eutropha): pdxA2 (Q0K4F5)
- Cutibacterium acnes (strain DSM 16379 / KPA171202) (Propionibacterium acnes): PPA0296 (Q6AB12)
- Fusobacterium nucleatum subsp. nucleatum (strain ATCC 25586 / DSM 15643 / BCRC 10681 / CIP 101130 / JCM 8532 / KCTC 2640 / LMG 13131 / VPI 4355): FN0226 (Q8RGR0)
- Halalkalibacterium halodurans (strain ATCC BAA-125 / DSM 18197 / FERM 7344 / JCM 9153 / C-125) (Bacillus halodurans): pdxA (Q9RC88)
- Oceanobacillus iheyensis (strain DSM 14371 / CIP 107618 / JCM 11309 / KCTC 3954 / HTE831): OB1013 (Q8CUU4)
- Pectobacterium atrosepticum (strain SCRI 1043 / ATCC BAA-672) (Erwinia carotovora subsp. atroseptica): pdxA2 (Q6D0N8)
- Rhizobium meliloti (strain 1021) (Ensifer meliloti) (Sinorhizobium meliloti): pdxA2 (Q92X16)
- Salmonella typhi: pdxA2 (P58716)
- Salmonella typhimurium (strain LT2 / SGSC1412 / ATCC 700720): pdxA2 (P58718)
- Symbiobacterium thermophilum (strain DSM 24528 / JCM 14929 / IAM 14863 / T): STH2300 (Q3V818)

This is EC 1.1.1.408, 4-phospho-D-threonate 3-dehydrogenase.
Class: Oxidoreductases (EC 1.-.-.-) > Acting on the CH-OH group of donors (EC 1.1.-.-) > With NAD(+) or NADP(+) as acceptor (EC 1.1.1.-)
Comments:
- The enzyme, characterized from bacteria, is involved in a pathway for D-threonate catabolism.
